Category: CF(1)
Organism: Homo sapiens
Source: UniProt keyword, keyword

Members (6):
ATP5F1A, ATP5F1B, ATP5F1C, ATP5F1D, ATP5F1E, ATP5F1EP2